A compound

[Properties]
* Formula: C18H13NO8S2. 2Na
* Exact mass: 480.9878
* Mol weight: 481.41

[Classification]
* Anatomical Therapeutic Chemical (ATC) classification > A ALIMENTARY TRACT AND METABOLISM > A06 DRUGS FOR CONSTIPATION > A06A DRUGS FOR CONSTIPATION > A06AB Contact laxatives > A06AB08 this compound
* Drug groups > Gastrointestinal agent > DG01770  Laxative > DG00072  this compound

Name of this compound: Sodium picosulfate
KEGG compound C13072

[Comment]
* ATC code: A06AB08
* Drug group: DG00072

[Cross-references]
* CAS: 10040-45-6
* PubChem: 585136
* NIKKAJI: J9.655E
